RHEA:60068: 4beta-methylsterol monooxygenase

Enzyme classification: EC 1.14.13.246, 4beta-methylsterol monooxygenase
Equation: 4,4-dimethyl-5alpha-cholesta-8,24-dien-3beta-ol + 3 NADH + 3 O2 + 2 H(+) = 4beta-carboxy-4alpha-methyl-5alpha-cholesta-8,24-dien-3beta-ol + 3 NAD(+) + 4 H2O
Left side:
- 4,4-dimethyl-5alpha-cholesta-8,24-dien-3beta-ol [14-demethyllanosterol]: CHEBI:18364; formula C29H48O, charge 0; SMILES CC(C)=CCC[C@@H](C)[C@H]1CC[C@H]2C3=C(CC[C@]12C)[C@@]1(C)CC[C@H](O)C(C)(C)[C@@H]1CC3
- 3 x NADH [NADH(2−)]: CHEBI:57945; formula C21H27N7O14P2, charge -2; SMILES NC(=O)C1=CN([C@@H]2O[C@H](COP(=O)([O-])OP(=O)([O-])OC[C@H]3O[C@@H](n4cnc5c(N)ncnc54)[C@H](O)[C@@H]3O)[C@@H](O)[C@H]2O)C=CC1
- 3 x O2 [dioxygen]: CHEBI:15379; formula O2, charge 0; SMILES O=O
- 2 x H(+) [hydron]: CHEBI:15378; formula H, charge 1; SMILES [H+]
Right side:
- 4beta-carboxy-4alpha-methyl-5alpha-cholesta-8,24-dien-3beta-ol [3β-hydroxy-4α-methyl-5α-cholesta-8,24-diene-4β-carboxylate]: CHEBI:143574; formula C29H45O3, charge -1; SMILES CC(C)=CCC[C@@H](C)[C@H]1CC[C@H]2C3=C(CC[C@]12C)[C@@]1(C)CC[C@H](O)[C@](C)(C(=O)[O-])[C@@H]1CC3
- 3 x NAD(+) [NAD(1−)]: CHEBI:57540; formula C21H26N7O14P2, charge -1; SMILES NC(=O)c1ccc[n+]([C@@H]2O[C@H](COP(=O)([O-])OP(=O)([O-])OC[C@H]3O[C@@H](n4cnc5c(N)ncnc54)[C@H](O)[C@@H]3O)[C@@H](O)[C@H]2O)c1
- 4 x H2O [water]: CHEBI:15377; formula H2O, charge 0; SMILES O
Reaction SMILES (left to right): [H][C@@]12CC[C@]([H])([C@H](C)CCC=C(C)C)[C@@]1(C)CCC1=C2CC[C@@]2([H])C(C)(C)[C@@H](O)CC[C@]12C.NC(=O)C1=CN([C@@H]2O[C@H](COP(=O)([O-])OP(=O)([O-])OC[C@H]3O[C@@H](N4C=NC5=C4N=CN=C5N)[C@H](O)[C@@H]3O)[C@@H](O)[C@H]2O)C=CC1.NC(=O)C1=CN([C@@H]2O[C@H](COP(=O)([O-])OP(=O)([O-])OC[C@H]3O[C@@H](N4C=NC5=C4N=CN=C5N)[C@H](O)[C@@H]3O)[C@@H](O)[C@H]2O)C=CC1.NC(=O)C1=CN([C@@H]2O[C@H](COP(=O)([O-])OP(=O)([O-])OC[C@H]3O[C@@H](N4C=NC5=C4N=CN=C5N)[C@H](O)[C@@H]3O)[C@@H](O)[C@H]2O)C=CC1.O=O.O=O.O=O.[H+].[H+]>>[H][C@@]12CCC3=C(CC[C@@]4(C)[C@@]3([H])CC[C@]4([H])[C@H](C)CCC=C(C)C)[C@@]1(C)CC[C@H](O)[C@]2(C)C(=O)[O-].NC(=O)C1=CC=C[N+]([C@@H]2O[C@H](COP(=O)([O-])OP(=O)([O-])OC[C@H]3O[C@@H](N4C=NC5=C4N=CN=C5N)[C@H](O)[C@@H]3O)[C@@H](O)[C@H]2O)=C1.NC(=O)C1=CC=C[N+]([C@@H]2O[C@H](COP(=O)([O-])OP(=O)([O-])OC[C@H]3O[C@@H](N4C=NC5=C4N=CN=C5N)[C@H](O)[C@@H]3O)[C@@H](O)[C@H]2O)=C1.NC(=O)C1=CC=C[N+]([C@@H]2O[C@H](COP(=O)([O-])OP(=O)([O-])OC[C@H]3O[C@@H](N4C=NC5=C4N=CN=C5N)[C@H](O)[C@@H]3O)[C@@H](O)[C@H]2O)=C1.[H]O[H].[H]O[H].[H]O[H].[H]O[H]
Status: approved, chemically balanced.
Cross-references: MetaCyc RXN-20115
Comment: Multi-step reaction: RHEA:60072 + RHEA:60076 + RHEA:60080
Specific form of: a 3beta-hydroxy-4,4-dimethylsteroid + 3 NADH + 3 O2 + 2 H(+) = a 3beta-hydroxy-4alpha-methylsteroid-4beta-carboxylate + 3 NAD(+) + 4 H2O (RHEA:60048)

Enzymes curated in Swiss-Prot (1 proteins, 1 organisms):
- Methylococcus capsulatus (strain ATCC 33009 / NCIMB 11132 / Bath): sdmA, 4beta-methylsterol monooxygenase (Q60A55; experimental; PMID:29784781)

Literature: PMID:29784781
